Pathway figure: Proposed reaction mechanism for the biosynthetic pathway of mnm5U34
Paper: Structural basis for hypermodification of the wobble uridine in tRNA by bifunctional enzyme MnmC. Jungwook Kim, et al. BMC Struct Biol. 2013;13:5-5. PMC3648344, F1

Caption: Proposed reaction mechanism for the biosynthetic pathway of mnm5U34. In the first step, the MnmE/MnmG protein complex catalyzes the fusion of formyl group from 5-formyl tetrahydrofolate (THF) and the wobble uridine (U34) of tRNA. The amino group of glycine attacks the carbonyl group of formyl-tRNA to yield a Schiff base, which is reduced by MnmG-bound FADH. Carboxymethylaminomethyl uridine (cmnm5U) is oxidized between Cα-N bond by MnmC1-bound FAD. The resulting imine intermediate is non-enzymatically hydrolyzed to yield aminomethyl uridine (nm5U), which is then methylated by SAM in the MnmC2 active site.
